Type: peptide

Targets:
1. integrin α5β1 [ITGA5|ITGB1] (inhibitor, inhibition, non-selective; human; PMID 32657172)
2. integrin αVβ3 [ITGAV|ITGB3] (inhibitor, inhibition, non-selective; human)

Ligand: risuteganib